1,3,7-trimethylurate + S-adenosyl-L-methionine = theacrine + S-adenosyl-L-homocysteine + H(+)
Rhea reaction RHEA:65536

Left side:
- 1,3,7-trimethylurate [1,3,7-trimethyluric acid]: CHEBI:691622; formula C8H10N4O3, charge 0; SMILES Cn1c(=O)c2c([nH]c(=O)n2C)n(C)c1=O
- S-adenosyl-L-methionine [S-adenosyl-L-methionine zwitterion]: CHEBI:59789; formula C15H23N6O5S, charge 1; SMILES C[S+](CC[C@H]([NH3+])C(=O)[O-])C[C@H]1O[C@@H](n2cnc3c(N)ncnc32)[C@H](O)[C@@H]1O
Right side:
- theacrine [1,3,7,9-tetramethyluric acid]: CHEBI:139388; formula C9H12N4O3, charge 0; SMILES Cn1c(=O)c2c(n(C)c1=O)n(C)c(=O)n2C
- S-adenosyl-L-homocysteine [S-adenosyl-L-homocysteine zwitterion]: CHEBI:57856; formula C14H20N6O5S, charge 0; SMILES Nc1ncnc2c1ncn2[C@@H]1O[C@H](CSCC[C@H]([NH3+])C(=O)[O-])[C@@H](O)[C@H]1O
- H(+) [hydron]: CHEBI:15378; formula H, charge 1; SMILES [H+]
Reaction SMILES (left to right): CN1C(=O)C2=C(NC(=O)N2C)N(C)C1=O.C[S+](CC[C@H]([NH3+])C(=O)[O-])C[C@H]1O[C@@H](N2C=NC3=C2N=CN=C3N)[C@H](O)[C@@H]1O>>CN1C(=O)C2=C(N(C)C1=O)N(C)C(=O)N2C.NC1=NC=NC2=C1N=CN2[C@@H]1O[C@H](CSCC[C@H]([NH3+])C(=O)[O-])[C@@H](O)[C@H]1O.[H+]
Status: approved, chemically balanced.

Enzymes curated in Swiss-Prot (1 proteins, 1 organisms):
- Camellia sinensis var. assamica (Assam tea) (Thea assamica): TCS, 1,3,7-trimethyluric acid N-methyltransferase CkTcS (A0A6C0WW36; physiological direction left-to-right; experimental; PMID:32193380)

Literature: PMID:32193380
